EC 3.5.2.6: beta-lactamase (BRENDA) (part 21 of 44)
Reaction: A beta-lactam + H2O = a substituted beta-amino acid

KM (continued):
- 0.026 mM for nitrocefin; Bacteroides fragilis [Toney 1997]
- 0.026 mM for nitrocefin (D120A mutant, 30°C, pH 6.5); Aeromonas hydrophila [Bebrone 2008]
- 0.026 mM for nitrocefin (V67A mutant, 30°C, pH 6.5); Aeromonas hydrophila [Bebrone 2008]
- 0.026 mM for penicillin G; Klebsiella pneumoniae [Chen 2009]
- 0.026 mM for piperacillin; Pseudomonas aeruginosa [Samuelsen 2008b]
- 0.027 mM for (2S,5R,6R)-6-[[(2R)-2-carboxy-2-thiophen-3-ylacetyl]amino]-3,3-dimethyl-7-oxo-4-thia-1-azabicyclo[3.2.0]heptane-2-carboxylic acid (beta-lactamases CTX-M-26); Klebsiella pneumoniae [Munday 2004]
- 0.027 mM for ampicillin; Escherichia coli [Vakulenko 1999]
- 0.027 mM for ampicillin (pH 7.2, 25°C); Achromobacter sp. sallbros1 [El Salabi 2012]
- 0.027 mM for aztreonam (TEM-149 mutant T182M, pH 7.0, 25°C); Klebsiella aerogenes [Perilli 2008]
- 0.027 mM for cefalothin (in 50 mM phosphate buffer (pH 7.0), at 30°C); Escherichia coli [Ishii 2007]
- 0.027 mM for cefepime (D66A mutant, pH 7.4, room temperature); Escherichia coli [Leonard 2008]
- 0.027 mM for cefotaxime; Klebsiella pneumoniae [Chen 2009]
- 0.027 mM for cefoxitin (pH 7.2, 25°C, recombinant enzyme); Escherichia coli [Makena 2015]
- 0.027 mM for Imipenem; Pseudomonas aeruginosa [Samuelsen 2008b]
- 0.027 mM for Imipenem (lactamase ZnFe-L1, 25°C, pH 7.0); Escherichia coli [Hu 2009a]
- 0.027 mM for nitrocefin (mutant enzyme D120A, 1 mM Zn(NO3)2 added); Serratia marcescens [Yamaguchi 2005]
- 0.028 mM for benzylpenicillin; Enterobacter cloacae [Mariotte-Boyer 1996]
- 0.028 mM for carbenicillin; Aeromonas sobria [Yang 1996]
- 0.028 mM for cefazolin; Morganella morganii [Fujii-Kuriyama 1977]
- 0.028 mM for cefotaxime (beta-lactamases CTX-M-25); Escherichia coli [Munday 2004]
- 0.028 mM for ceftriazone; Serratia fonticola [Peduzzi 1997]
- 0.028 mM for cephaloridine (wild-type enzyme); Providencia stuartii [Caporale 2004]
- 0.028 mM for ertapenem; Pseudomonas aeruginosa [Samuelsen 2008b]
- 0.028 mM for nitrocefin (pH 7.2, temperature not specified in the publication, recombinant enzyme); Acinetobacter baumannii [Che 2014]
- 0.028 mM for nitrocefin (pH 7.4, 22°C, wild-type enzyme SHV-1); synthetic construct [Drawz 2009]
- 0.028 mM for nitrocefin (pH 7.5, 25°C); Serratia marcescens [Griffin 2011]
- 0.028 mM for penicillin G (pH and temperature not specified in the publication, wild-type enzyme); plasmid pBG66 [Brown 2009]
- 0.0287 mM for Cloxacillin (wild-type enzyme); Burkholderia pseudomallei [Keith 2005]
- 0.029 mM for ampicillin (wild type OXA-1, pH 7.4, room temperature); Escherichia coli [Leonard 2008]
- 0.029 mM for cefalotin (pH 7.2, 25°C, recombinant enzyme); Klebsiella pneumoniae [Makena 2015]
- 0.029 mM for cefotaxime (30°C, pH 7.0); Escherichia coli [Wang 2008]
- 0.029 mM for cefuroxime; Pseudomonas aeruginosa [Samuelsen 2008b]
- 0.029 mM for cephaloridine; Elizabethkingia meningoseptica [Rossolini 1998]
- 0.029 mM for cephalothin (pH 7.4, 22°C, wild-type enzyme SHV-1); synthetic construct [Drawz 2009]
- 0.029 mM for piperacillin (30°C, pH not specified in the publication); Acinetobacter bereziniae [Bonnin 2012]
- 0.0295 mM for penicillin G (wild-type enzyme); Burkholderia pseudomallei [Keith 2005]
- 0.03 mM for amoxicillin (30°C, pH 7.0); Pseudomonas aeruginosa [Poirel 2005a]
- 0.03 mM for ampicillin (mutant enzyme W154A, 25°C, pH 7, in presence of 50 mM sodium bicarbonate); plasmid pGEM-T-easy [Baurin 2009]
- 0.03 mM for cefepime (TEM-149 mutant T182M, pH 7.0, 25°C); Klebsiella aerogenes [Perilli 2008]
- 0.03 mM for cefsulodin; Stenotrophomonas maltophilia [Crowder 1998]
- 0.03 mM for ceftriaxone (30°C, pH 7.0); Pseudomonas aeruginosa [Poirel 2005a]
- 0.03 mM for cephalexin (at 30°C in 50 mM sodium phosphate buffer (pH 7.0)); Serratia marcescens [Michaux 2008]
- 0.03 mM for cephalothin (30°C, pH 7.0, plasmid-encoded, pBC3e, beta-lactamase CMY-1); Escherichia coli [Bauvois 2005]
- 0.03 mM for cephalothin (pH 7.4, 22°C, T237A mutant enzyme); plasmid pBC [Papp-Wallace 2010]
- 0.03 mM for Cloxacillin (mutant enzyme W154G, 25°C, pH 7, in presence of 50 mM sodium bicarbonate); plasmid pGEM-T-easy [Baurin 2009]
- 0.03 mM for Imipenem (30°C, pH not specified in the publication); Acinetobacter bereziniae [Bonnin 2012]
- 0.03 mM for nitrocefin (H118A mutant, 30°C, pH 6.5); Aeromonas hydrophila [Bebrone 2008]
- 0.03 mM for Sulbactam; Escherichia coli [Alba 2005]
- 0.031 mM for (6R,7R)-3-[(acetyloxy)methyl]-7-[[(2E)-2-(2-amino-1,3-thiazol-4-yl)-2-(methoxyimino)acetyl]amino]-8-oxo-5-thia-1-azabicyclo[4.2.0]oct-2-ene-2-carboxylic acid (wild-type enzyme); Providencia stuartii [Caporale 2004]
- 0.031 mM for carbenicillin (pH 7.0, 25°C); Pseudomonas aeruginosa [Lassaux 2011]
- 0.031 mM for cefaclor; Stenotrophomonas maltophilia [Crowder 1998]
- 0.031 mM for cefotaxime (37°C, pH 7.0); Escherichia coli [Doi 2004]
- 0.031 mM for ceftazidime (25°C, pH 7.0); Pseudomonas aeruginosa [Castanheira 2004]
- 0.031 mM for ceftazidime (pH 7.2, 25°C); Achromobacter sp. sallbros1 [El Salabi 2012]
- 0.031 mM for cefuroxime (GC1 beta-lactamase); Enterobacter cloacae [Kumar 2004]
- 0.031 mM for cephalothin (pH 7.5, 25°C, strain GCI); Enterobacter cloacae [Kumar 2004]
- 0.031 mM for cephalotin (pH 7.5, 37°C); Pseudomonas aeruginosa [Santella 2011]
- 0.031 mM for ertapenem (pH 7.2, 25°C); Achromobacter sp. sallbros1 [El Salabi 2012]
- 0.031 mM for Imipenem (pH 7.4, 22°C, T237A mutant enzyme); plasmid pBC [Papp-Wallace 2010]
- 0.031 mM for Oxacillin (pH and temperature not specified in the publication); Acinetobacter sp. [Drawz 2010]
- 0.031 mM for Oxacillin (pH and temperature not specified in the publication, OXA-1 beta-lactamase); plasmid RGN238 [Drawz 2010]
- 0.031 mM for ticarcillin; Serratia fonticola [Peduzzi 1997]
- 0.032 mM for 3-([3-dibenzylamino-3-oxopropanoyl]oxy)benzoic acid (pH 7.5, 25°C); Enterobacter cloacae [Adediran 2010]
- 0.032 mM for ampicillin (pH 7.5, 25°C, recombinant His-tagged wild-type enzyme); Klebsiella pneumoniae [Kumar 2018]
- 0.032 mM for biapenem (wild-type enzyme, pH 7.0, 25°C); Stenotrophomonas maltophilia [Garrity 2004]
- 0.032 mM for cefotaxime (TEM-149 mutant T182M, pH 7.0, 25°C); Klebsiella aerogenes [Perilli 2008]
- 0.032 mM for nitrocefin (N116H/N220G/K224Q mutant, 30°C, pH 6.5); Aeromonas hydrophila [Bebrone 2008]
- 0.032 mM for penicillin G; Elizabethkingia meningoseptica [Rossolini 1998]
- 0.033 mM for ampicillin (pH 7.0, 30°C, wild-type enzyme); Pseudomonas aeruginosa [Lim 2001]
- 0.033 mM for benzylpenicillin; Escherichia coli [Viadiu 1995]
- 0.033 mM for cefamandole; Morganella morganii [Toda 1981]
- 0.033 mM for cephalothin (mutant D120C, pH 7.0, 25°C); Stenotrophomonas maltophilia [Garrity 2004]
- 0.033 mM for piperacillin (at 25°C in 100 mM sodium phosphate (pH 7.0)); Brachyspira pilosicoli [Meziane-Cherif 2008]
- 0.034 mM for cefaclor (enzyme 1, BRO-1); Moraxella catarrhalis [Eliasson 1992]
- 0.034 mM for cefuroxime (pH 7.0, 30°C); Klebsiella pneumoniae [Lee 2011]
- 0.034 mM for Methicillin (enzyme 1, BRO-1); Moraxella catarrhalis [Eliasson 1992]
- 0.035 mM for amoxycillin; Serratia fonticola [Peduzzi 1997]
- 0.035 mM for ampicillin (wild-type, 25°C, pH 7, in presence of 50 mM sodium bicarbonate); plasmid pGEM-T-easy [Baurin 2009]
- 0.035 mM for cefaclor (lactamase ZnFe-L1, 25°C, pH 7.0); Escherichia coli [Hu 2009a]
- 0.035 mM for cefazolin (TEM-149 mutant T182M, pH 7.0, 25°C); Klebsiella aerogenes [Perilli 2008]
- 0.035 mM for cefepime (D66M mutant, pH 7.4, room temperature); Escherichia coli [Leonard 2008]
- 0.035 mM for ceftazidime (pH and temperature not specified in the publication); Pseudomonas luteola [Doublet 2010]
- 0.035 mM for Imipenem (at 30°C in 100 mM sodium phosphate (pH 7)); Alkalihalobacillus clausii [Girlich 2007]
- 0.035 mM for nitrocefin (mutant enzyme W154A, 25°C, pH 7, in presence of 50 mM sodium bicarbonate); plasmid pGEM-T-easy [Baurin 2009]
- 0.036 mM for ampicillin (His6-tagged wild type OXA-1, pH 7.4, room temperature); Escherichia coli [Leonard 2008]
- 0.036 mM for cefotaxime (D66M mutant, pH 7.4, room temperature); Escherichia coli [Leonard 2008]
- 0.036 mM for cefotaxime (wild type, pH 7.4, room temperature); Escherichia coli [Leonard 2008]
- 0.036 mM for nitrocefin (V67D mutant, 30°C, pH 6.5); Aeromonas hydrophila [Bebrone 2008]
- 0.036 mM for Oxacillin (at 30°C); Fusobacterium nucleatum [Voha 2006]
- 0.036 mM for penicillin G (lactamase CoCo-L1, 25°C, pH 7.0); Escherichia coli [Hu 2009a]
- 0.037 mM for ceftazidime (pH 7.2, 37°C, recombinant enzyme); Aliivibrio salmonicida [Kristiansen 2015]
- 0.037 mM for cephalothin (D66Y mutant, pH 7.4, room temperature); Escherichia coli [Leonard 2008]
- 0.0372 mM for Oxacillin (mutant enzyme D170N); Burkholderia pseudomallei [Keith 2005]
- 0.0379 mM for cephalothin (37°C, pH 7.0); Shigella sonnei [Nagano 2009]
- 0.038 mM for ampicillin (pH and temperature not specified in the publication, wild-type enzyme); plasmid pBG66 [Brown 2009]
- 0.038 mM for cephalothin (30°C, pH 7.0, plasmid-encoded, pBC1e, beta-lactamase ACT-1); Escherichia coli [Bauvois 2005]
- 0.038 mM for Loracarbef (enzyme 2, BRO-2); Moraxella catarrhalis [Eliasson 1992]
- 0.038 mM for meropenem; Pseudomonas aeruginosa [Samuelsen 2008b]
- 0.038 mM for nitrocefin (pH 7.5, 25°C, recombinant His-tagged mutant E162A); Klebsiella pneumoniae [Kumar 2018]
- 0.038 mM for penicillin G (wild-type enzyme, pH 7.0, 25°C); Stenotrophomonas maltophilia [Garrity 2004]
- 0.038 mM for piperacillin (at 25°C in 50 mM sodium phosphate (pH 7.0)); Serratia fonticola [Fonseca 2007]
- 0.0383 mM for cefoperazone (pH 7.5, 25°C, recombinant His-tagged mutant E162A); Klebsiella pneumoniae [Kumar 2018]
- 0.0386 mM for penicillin G (beta-lactamase B); Staphylococcus aureus [Zygmunt 1992]
- 0.0389 mM for ampicillin (mutant enzyme D170N); Burkholderia pseudomallei [Keith 2005]
- 0.04 mM for ampicillin (mutant enzyme W154G, 25°C, pH 7, in presence of 50 mM sodium bicarbonate); plasmid pGEM-T-easy [Baurin 2009]
- 0.04 mM for aztreonam (pH and temperature not specified in the publication); Pseudomonas luteola [Doublet 2010]
- 0.04 mM for benzylpenicillin (pH 7.5, 37°C); [Haemophilus] ducreyi [Lawung 2001]
- 0.04 mM for carbenicillin; Serratia fonticola [Peduzzi 1997]
- 0.04 mM for cefaclor (lactamase ZnCo-L1, 25°C, pH 7.0); Escherichia coli [Hu 2009a]
- 0.04 mM for cefotaxime (30°C, pH 7.5); Janthinobacterium lividum [Docquier 2004]
- 0.04 mM for cefuroxime (30°C, pH 7.0); Pseudomonas aeruginosa, Escherichia coli [Poirel 2005a, Wang 2008]
- 0.04 mM for cephalothin (mutant enzyme W154A, 25°C, pH 7, in presence of 50 mM sodium bicarbonate); plasmid pGEM-T-easy [Baurin 2009]
- 0.04 mM for mecillinam (enzyme 1, BRO-1); Moraxella catarrhalis [Eliasson 1992]
- 0.04 mM for meropenem (30°C, pH 7.5); Janthinobacterium lividum [Docquier 2004]
- 0.04 mM for nitrocefin (at 30°C in 50 mM sodium phosphate buffer (pH 7.0)); Serratia marcescens [Michaux 2008]
- 0.04 mM for ticarcillin (in 100 mM Tris-H2SO4, 300 mM K2SO4 (pH 7.0), at 30°C); Achromobacter xylosoxidans [Doi 2008]
- 0.0407 mM for Oxacillin (wild-type enzyme); Burkholderia pseudomallei [Keith 2005]
- 0.041 mM for amoxicillin (pH 7.5, 25°C, recombinant His-tagged mutant E164A); Klebsiella pneumoniae [Kumar 2018]
- 0.041 mM for aztreonam; Serratia fonticola [Peduzzi 1997]
- 0.041 mM for aztreonam (in 50 mM phosphate buffer (pH 7.0), at 30°C); Escherichia coli [Ishii 2007]
- 0.041 mM for cefotaxime (in 50 mM phosphate buffer (pH 7.0), at 30°C); Escherichia coli [Ishii 2007]
- 0.041 mM for nitrocefin (mutant enzyme K104E); Providencia stuartii [Caporale 2004]
- 0.041 mM for nitrocefin (wild type); Bacillus licheniformis [Ellerby 1990]
- 0.041 mM for penicillin G (penicillinase II); Bacillus sp. (in: Bacteria) [Sunaga 1979]
- 0.042 mM for cephalexin; Pseudomonas aeruginosa [Murata 1981]
- 0.042 mM for cephalexin (30°C, pH 7.0, plasmid-encoded, pBC1e, beta-lactamase ACT-1); Escherichia coli [Bauvois 2005]
- 0.042 mM for Imipenem (lactamase Cu-L1, 25°C, pH 7.0); Escherichia coli [Hu 2009a]
- 0.042 mM for nitrocefin; Escherichia coli [Alba 2005]
- 0.042 mM for Oxacillin; Serratia fonticola [Peduzzi 1997]
- 0.0428 mM for penicillin G; Escherichia coli [Ogawara 1972]
- 0.043 mM for 6-beta-iodopenicillanate; Elizabethkingia meningoseptica [Rossolini 1998]
- 0.043 mM for ampicillin; Streptomyces cacaoi [Ogawara 1981]
- 0.043 mM for ampicillin (at 25°C in 100 mM sodium phosphate (pH 7.0)); Brachyspira pilosicoli [Meziane-Cherif 2008]
- 0.043 mM for cefaclor (enzyme 2, BRO-2); Moraxella catarrhalis [Eliasson 1992]
- 0.043 mM for cefaclor (lactamase CoCo-L1, 25°C, pH 7.0); Escherichia coli [Hu 2009a]
- 0.043 mM for cefotaxime (TEM-149 wild-type, pH 7.0, 25°C); Klebsiella aerogenes [Perilli 2008]
- 0.043 mM for cefotaxime (in 0.01 M phosphate buffer (pH 7.0), at 25°C); Kluyvera ascorbata [Rodriguez 2007]
- 0.043 mM for cefoxitin (pH 7.2, 25°C, recombinant enzyme); Klebsiella pneumoniae [Makena 2015]
- 0.043 mM for cefuroxime; Klebsiella pneumoniae [Chen 2009]
- 0.043 mM for cephalothin; Stenotrophomonas maltophilia [Crowder 1998]
- 0.043 mM for Cloxacillin; Serratia fonticola [Peduzzi 1997]
- 0.043 mM for meropenem (30°C, pH 7.0); Shewanella livingstonensis [Poirel 2005b]
- 0.044 mM for cefoxitin (30°C, pH 7.0); Escherichia coli [Wang 2008]
- 0.044 mM for cefuroxime (beta-lactamases CTX-M-25); Escherichia coli [Munday 2004]
- 0.044 mM for cephalotin; Escherichia coli [Alba 2005]
- 0.045 mM for biapenem (mutant D120C, pH 7.0, 25°C); Stenotrophomonas maltophilia [Garrity 2004]
- 0.045 mM for cephaloridine (at 30°C in 100 mM sodium phosphate (pH 7)); Alkalihalobacillus clausii [Girlich 2007]
- 0.045 mM for cephalothin; Pseudomonas aeruginosa [Samuelsen 2008b]
- 0.045 mM for cephalothin (pH 7.0, 30°C); Aeromonas enteropelogenes [De Luca 2010]
- 0.045 mM for cephalothin (pH 7.5, 25°C, recombinant His-tagged wild-type enzyme); Klebsiella pneumoniae [Kumar 2018]
- 0.045 mM for Imipenem (wild-type enzyme); Serratia marcescens [Yamaguchi 2005]
- 0.045 mM for meropenem (pH 7.2, 25°C, recombinant enzyme); Escherichia coli [Makena 2015]
- 0.045 mM for nitrocefin (pH 7.5, 25°C, recombinant His-tagged wild-type enzyme); Klebsiella pneumoniae [Kumar 2018]
- 0.045 mM for temocillin (pH 7.0, 30°C); Klebsiella pneumoniae [Docquier 2009]
- 0.046 mM for 3-[2-(2-aminothiazol-4-yl)2-(Z)-methoxyiminoacetylglycyl]oxybenzoic acid (pH 7.5, 25°C, strain GCI); Enterobacter cloacae [Kumar 2004]
- 0.046 mM for cefoxitin; Klebsiella pneumoniae [Chen 2009]
- 0.046 mM for cephalothin (30°C, pH 7.0); Morganella morganii subsp. morganii [Power 2006]
- 0.046 mM for cephalothin (GC1 beta-lactamase); Enterobacter cloacae [Kumar 2004]
- 0.046 mM for cephalothin (in 20 mM phosphate buffer, (pH 7.0) at 30°C); Morganella morganii subsp. morganii [Power 2006]
- 0.046 mM for cephalothin (mutant D120S, pH 7.0, 25°C); Stenotrophomonas maltophilia [Garrity 2004]
- 0.046 mM for penicillin (25°C, pH 7.0); Pseudomonas aeruginosa [Castanheira 2004]
- 0.0466 mM for penicillin G (mutant enzyme K232N); Burkholderia pseudomallei [Keith 2005]
- 0.047 mM for cephalothin (at 30°C); Fusobacterium nucleatum [Voha 2006]
- 0.047 mM for nitrocefin (in 0.01 M phosphate buffer (pH 7.0), at 25°C); Kluyvera ascorbata [Rodriguez 2007]
- 0.0472 mM for cephapirin (beta-lactamase C); Staphylococcus aureus [Zygmunt 1992]
- 0.048 mM for penicillin G (wild-type, pH 7.0, 22°C); Bacillus licheniformis [Wong 2011]
- 0.049 mM for benzylpenicillin (strain 749/C); Bacillus licheniformis [Thatcher 1975a]
- 0.049 mM for cefepime (37°C, pH 7.0); Escherichia coli [Doi 2004]
- 0.049 mM for cefotaxime (in 30 mM sodium cacodylate buffer (pH 6.5) plus 0.05 mM ZnSO4); Chryseobacterium indologenes [Perilli 2006]
- 0.049 mM for cephalothin (in 0.01 M phosphate buffer (pH 7.0), at 25°C); Kluyvera ascorbata [Rodriguez 2007]
- 0.049 mM for Imipenem (pH 7.5, 37°C); Pseudomonas aeruginosa [Santella 2011]
- 0.049 mM for meropenem; Enterobacter cloacae [Gacar 2005]
- 0.049 mM for meropenem (pH 7.2, 25°C, recombinant enzyme); Escherichia coli [Makena 2015]
- 0.0499 mM for cefazolin (beta-lactamase D); Staphylococcus aureus [Zygmunt 1992]
- 0.05 mM for 2,2-dimethyl-6beta-({[5-methyl-3-(2-chlorophenyl)isoxazol-4-yl]carbonyl}amino)penam-3alpha-carboxylic acid; Pseudomonas aeruginosa [Furth 1975]
- 0.05 mM for benzylcephalosporin C (both strains); Bacillus licheniformis [Thatcher 1975a]
- 0.05 mM for cefotaxime (N116H/N220G mutant, 30°C, pH 6.5); Aeromonas hydrophila [Bebrone 2008]
- 0.05 mM for cefoxitin (pH 7.2, 25°C, recombinant enzyme); Escherichia coli [Makena 2015]
- 0.05 mM for cefuroxime (30°C, pH 7.5); Janthinobacterium lividum [Docquier 2004]
- 0.05 mM for cephalexin (at 30°C in 50mM sodium phosphate buffer (pH 7.0)); Pseudomonas fluorescens [Michaux 2008]
- 0.05 mM for cephaloridine (mutant enzyme W154F, 25°C, pH 7, in presence of 50 mM sodium bicarbonate); plasmid pGEM-T-easy [Baurin 2009]
- 0.05 mM for cephalosporin C (strain 749/C); Bacillus licheniformis [Thatcher 1975a]
- 0.05 mM for cephalothin (30°C, pH 7.0); Yersinia ruckeri [Mammeri 2006]
- 0.05 mM for Imipenem (30°C, pH 6.5, mutant enzyme N220G); Aeromonas hydrophila [Garau 2005]
- 0.05 mM for Loracarbef (enzyme 1, BRO-1); Moraxella catarrhalis [Eliasson 1992]
- 0.05 mM for nitrocefin (D120T mutant, 30°C, pH 6.5); Aeromonas hydrophila [Bebrone 2008]
- 0.05 mM for nitrocefin (V67I mutant, 30°C, pH 6.5); Aeromonas hydrophila [Bebrone 2008]
- 0.05 mM for nitrocefin (mutant enzyme D120E, 1 mM Zn(NO3)2 added); Serratia marcescens [Yamaguchi 2005]
- 0.05 mM for nitrocefin (mutant enzyme W154F, 25°C, pH 7, in presence of 50 mM sodium bicarbonate); plasmid pGEM-T-easy [Baurin 2009]
- 0.05 mM for nitrocefin (pH 7.5, 37°C); [Haemophilus] ducreyi [Lawung 2001]
- 0.05 mM for penicillin G (mutant R61H/E64H/43H, 25°C, pH not specified in the publication); Escherichia coli [Mathieu 2010]
- 0.0504 mM for nitrocefin (mutant enzyme D170N); Burkholderia pseudomallei [Keith 2005]
- 0.051 mM for aztreonam (TEM-149 wild-type, pH 7.0, 25°C); Klebsiella aerogenes [Perilli 2008]
- 0.051 mM for nitrocefin; Psychrobacter immobilis [Feller 1997]
- 0.051 mM for nitrocefin (at 30°C in 50mM sodium phosphate buffer (pH 7.0)); Psychrobacter immobilis [Michaux 2008]
- 0.0511 mM for penicillin G (beta-lactamase A); Staphylococcus aureus [Zygmunt 1992]
- 0.052 mM for ceftazidime (at 25°C in 50 mM sodium phosphate (pH 7.0)); Serratia fonticola [Fonseca 2007]

References:
[Toda 1981] Toda, M.; Inoue, M.; Mitsuhashi, S. Properties of cephalosporinase from Proteus morganii (1981), J. Antibiot., 11, 1469-1475.
[Murata 1981] Murata, T.; Minami, S.; Yasuda, K.; Iyobe, S.; Inoue, M.; Mitsuhashi, S. Purification and properties of cephalosporinase from Pseudomonas aeruginosa (1981), J. Antibiot., 9, 1164-1170.
[Ogawara 1981] Ogawara, H.; Mantoku, A.; Shimada, S. beta-Lactamase from Streptomyces cacaoi. Purification and properties (1981), J. Biol. Chem., 256, 2649-2655.
[Sunaga 1979] Sunaga, T.; Akiba, T.; Horikoshi, K. Separation and properties of penicillinase of an alkalophilic Bacillus (1979), Agric. Biol. Chem., 43, 477-480.
[Fujii-Kuriyama 1977] Fujii-Kuriyama, Y.; Yamamoto, M.; Sugawara, S. Purification and properties of beta-lactamase from Proteus morganii (1977), J. Bacteriol., 131, 726-734.
[Thatcher 1975a] Thatcher, D.R. beta-Lactamase (Bacillus licheniformis) (1975), Methods Enzymol., 43, 652-664.
[Furth 1975] Furth, A.J. Purification and properties of a constitutive beta-lactamase from Pseudomonas aeruginosa strain Dalgleish (1975), Biochim. Biophys. Acta, 377, 431-443.
[Ogawara 1972] Ogawara, H.; Maeda, K.; Umezawa, H. A beta-lactamase of Escherichia coli (1972), Biochim. Biophys. Acta, 289, 203-211.
[Vakulenko 1999] Vakulenko, S.B.; Taibi-Tronche, P.; Toth, M.; Massova, I.; Lerner, S.A.; Mobashery, S. Effects on substrate profile by mutational substitutions at position 164 and 179 of the class A TEMpUC19beta-lactamase from Escherichia coli (1999), J. Biol. Chem., 274, 23052-23060.
[Rossolini 1998] Rossolini, G.M.; Franceschini, N.; Riccio, M.L.; Mercuri, P.S.; Perilli, M.; Galleni, M.; Frere, J.M.; Amicosante,G. Characterisation and sequence of the Chryseobacterium (flavobacterium) meningosepticum carbapenemase: a new molecular class B beta-lactamase showing a broad substrate profile (1998), Biochem. J., 332, 145-152.
[Crowder 1998] Crowder, M.W.; Walsh, T.R.; Banovic, L.; Pettit, M.; Spencer, J. Overexpression, purification, and characterization of the cloned metallo-beta-lactamase L1 from Stenotrophomonas maltophilia (1998), Antimicrob. Agents Chemother., 42, 921-926.
[Peduzzi 1997] Peduzzi, J.; Farzaneh, S.; Reynaud, A.; Barthelemy, M.; Labia, R. Characterization and amino acid sequence analysis of a new oxyimino cephalosporin-hydrolysing class A beta-lactamase from Serratia fonticolc CUV (1997), Biochim. Biophys. Acta, 1341, 58-70.
[Toney 1997] Toney, J.H.; Wu, J.K.; Overbye, K.M.; Thompson, C.M.; Pompliano, D.L. High-yield expression, purification, and characterization of active, soluble Bacteroides fragilis metallo-beta-lactamase, CcrA (1997), Protein Expr. Purif., 9, 355-362.
[Feller 1997] Feller, G.; Zekhnini, Z.; Lamotte-Brasseur, J.; Gerday, C. Enzymes from cold-adapted microorganisms: the class C beta-lactamase from antarctic psychrophile Psychrobacter immobilis A5 (1997), Eur. J. Biochem., 244, 186-191.
[Mariotte-Boyer 1996] Mariotte-Boyer, S.; Nicolas-Chanoine, M.H.; Labia, R. A kinetic study of NMC-A beta-lactamase, an Ambler class A carbapenemase also hydrolysing cephamycins (1996), FEMS Microbiol. Lett., 143, 29-33.
[Yang 1996] Yang, A.; Bush, K. Biochemical characterization of the carbapenem-hydrolyzing beta-lactamse AsbM1 from Aeromonas sobria AER 14M; a member of a novel subgroup of metallo-beta-lactamases (1996), FEMS Microbiol. Lett., 137, 193-200.
[Viadiu 1995] Viadiu, H.; Osuna, J.; Fink, A.L.; Soberon, X. A new TEM beta-lactamase double mutant with broadened specificity reveals substrate-dependent functional interactions (1995), J. Biol. Chem., 270, 781-787.
[Eliasson 1992] Eliasson, I.; Kamme, C.; Vang, M.; Waley, S.G. Characterization of cell-bound papain-soluble beta-lactamases in BRO-1 and BRO-2 producing strains of Moraxella (Branhamella) catarrhalis and Moraxella nonliquefaciens (1992), Eur. J. Clin. Microbiol. Infect. Dis., 11, 313-321.
[Zygmunt 1992] Zygmunt, D.J.; Stratton, C.W.; Kernodle, D.S. Characterization of four beta-lactamases produced by Straphylococcus aureus (1992), Antimicrob. Agents Chemother., 36, 440-445.
[Ellerby 1990] Ellerby, L.M.; Escobar, W.A.; Fink, A.L.; Mitchinson, C.; Wells, J.A. The role of lysine-234 in beta-lactamase catalysis probed by site directed mutagenesis (1990), Biochemistry, 29, 5797-5806.
[Lim 2001] Lim, D.; Sanschagrin, F.; Passmore, L.; De Castro, L.; Levesque, R.C.; Strynadka, N.C. Insights into the molecular basis for the carbenicillinase activity of PSE-4 beta-lactamase from crystallographic and kinetic studies (2001), Biochemistry, 40, 395-402.
[Kumar 2004] Kumar, S.; Adediran, S.A.; Nukaga, M.; Pratt, R.F. Kinetics of turnover of cefotaxime by the Enterobacter cloacae P99 and GCl beta-lactamases: two free enzyme forms of the P99 beta-lactamase detected by a combination of pre- and post-steady state kinetics (2004), Biochemistry, 43, 2664-2672.
[Garrity 2004] Garrity, J.D.; Carenbauer, A.L.; Herron, L.R.; Crowder, M.W. Metal binding Asp-120 in metallo-beta-lactamase L1 from Stenotrophomonas maltophilia plays a crucial role in catalysis (2004), J. Biol. Chem., 279, 920-927.
[Lawung 2001] Lawung, R.; Prachayasittikul, V.; Bulow, L. Purification and characterization of a beta-lactamase from Haemophilus ducreyi in Escherichia coli (2001), Protein Expr. Purif., 23, 151-158.
[Doi 2004] Doi, Y.; Wachino, J.; Ishiguro, M.; Kurokawa, H.; Yamane, K.; Shibata, N.; Shibayama, K.; Yokoyama, K.; Kato, H.; Yagi, T.; Arakawa, Y. Inhibitor-sensitive AmpC beta-lactamase variant produced by an Escherichia coli clinical isolate resistant to oxyiminocephalosporins and cephamycins (2004), Antimicrob. Agents Chemother., 48, 2652-2658.
[Caporale 2004] Caporale, B.; Franceschini, N.; Perilli, M.; Segatore, B.; Rossolini, G.M.; Amicosante, G. Biochemical characterization of laboratory mutants of extended-spectrum beta-lactamase TEM-60 (2004), Antimicrob. Agents Chemother., 48, 3579-3582.
[Castanheira 2004] Castanheira, M.; Toleman, M.A.; Jones, R.N.; Schmidt, F.J.; Walsh, T.R. Molecular characterization of a beta-lactamase gene, blaGIM-1, encoding a new subclass of metallo-beta-lactamase (2004), Antimicrob. Agents Chemother., 48, 4654-4661.
[Docquier 2004] Docquier, J.D.; Lopizzo, T.; Liberatori, S.; Prenna, M.; Thaller, M.C.; Frere, J.M.; Rossolini, G.M. Biochemical characterization of the THIN-B metallo-beta-lactamase of Janthinobacterium lividum (2004), Antimicrob. Agents Chemother., 48, 4778-4783.
[Munday 2004] Munday, C.J.; Boyd, D.A.; Brenwald, N.; Miller, M.; Andrews, J.M.; Wise, R.; Mulvey, M.R.; Hawkey, P.M. Molecular and kinetic comparison of the novel extended-spectrum beta-lactamases CTX-M-25 and CTX-M-26 (2004), Antimicrob. Agents Chemother., 48, 4829-4834.
[Keith 2005] Keith, K.E.; Oyston, P.C.; Crossett, B.; Fairweather, N.F.; Titball, R.W.; Walsh, T.R.; Brown, K.A. Functional characterization of OXA-57, a class D beta-lactamase from Burkholderia pseudomallei (2005), Antimicrob. Agents Chemother., 49, 1639-1641.
[Poirel 2005a] Poirel, L.; Brinas, L.; Verlinde, A.; Ide, L.; Nordmann, P. BEL-1, a novel clavulanic acid-inhibited extended-spectrum beta-lactamase, and the class 1 integron In120 in Pseudomonas aeruginosa (2005), Antimicrob. Agents Chemother., 49, 3743-3748.
[Bauvois 2005] Bauvois, C.; Ibuka, A.S.; Celso, A.; Alba, J.; Ishii, Y.; Frere, J.M.; Galleni, M. Kinetic properties of four plasmid-mediated AmpC beta-lactamases (2005), Antimicrob. Agents Chemother., 49, 4240-4246.
[Gacar 2005] Gacar, G.G.; Midilli, K.; Kolayli, F.; Ergen, K.; Gundes, S.; Hosoglu, S.; Karadenizli, A.; Vahaboglu, H. Genetic and enzymatic properties of metallo-beta-lactamase VIM-5 from a clinical isolate of Enterobacter cloacae (2005), Antimicrob. Agents Chemother., 49, 4400-4403.
[Alba 2005] Alba, J.; Ishii, Y.; Thomson, K.; Moland, E.S.; Yamaguchi, K. Kinetics study of KPC-3, a plasmid-encoded class A carbapenem-hydrolyzing beta-lactamase (2005), Antimicrob. Agents Chemother., 49, 4760-4762.
[Voha 2006] Voha, C.; Docquier, J.D.; Rossolini, G.M.; Fosse, T. Genetic and biochemical characterization of FUS-1 (OXA-85), a narrow-spectrum class D beta-lactamase from Fusobacterium nucleatum subsp. polymorphum (2006), Antimicrob. Agents Chemother., 50, 2673-2679.
[Power 2006] Power, P.; Galleni, M.; Ayala, J.A.; Gutkind, G. Biochemical and molecular characterization of three new variants of AmpC beta-lactamases from Morganella morganii (2006), Antimicrob. Agents Chemother., 50, 962-967.
[Mammeri 2006] Mammeri, H.; Poirel, L.; Nazik, H.; Nordmann, P. Cloning and functional characterization of the ambler class C beta-lactamase of Yersinia ruckeri (2006), FEMS Microbiol. Lett., 257, 57-62.
[Poirel 2005b] Poirel, L.; Heritier, C.; Nordmann, P. Genetic and biochemical characterization of the chromosome-encoded class B beta-lactamases from Shewanella livingstonensis (SLB-1) and Shewanella frigidimarina (SFB-1) (2005), J. Antimicrob. Chemother., 55, 680-685.
[Yamaguchi 2005] Yamaguchi, Y.; Kuroki, T.; Yasuzawa, H.; Higashi, T.; Jin, W.; Kawanami, A.; Yamagata, Y.; Arakawa, Y.; Goto, M.; Kurosaki, H. Probing the role of Asp-120(81) of metallo-beta-lactamase (IMP-1) by site-directed mutagenesis, kinetic studies, and X-ray crystallography (2005), J. Biol. Chem., 280, 20824-20832.
[Garau 2005] Garau, G.; Bebrone, C.; Anne, C.; Galleni, M.; Frere, J.M.; Dideberg, O. A metallo-beta-lactamase enzyme in action: crystal structures of the monozinc carbapenemase CphA and its complex with biapenem (2005), J. Mol. Biol., 345, 785-795.
[Perilli 2006] Perilli, M.; Caporale, B.; Celenza, G.; Pellegrini, C.; Docquier, J.D.; Mezzatesta, M.; Rossolini, G.M.; Stefani, S.; Amicosante, G. Identification and characterization of a new metallo-beta-lactamase, IND-5, from a clinical isolate of Chryseobacterium indologenes (2006), Antimicrob. Agents Chemother., 51, 2988-2990.
[Girlich 2007] Girlich, D. ; Leclercq, R. ; Naas, T.; Nordmanni, P. Molecular and biochemical characterization of the chromosome-encoded class A beta-lactamase BCL-1 from Bacillus clausii (2007), Antimicrob. Agents Chemother., 51, 4009-4014.
[Fonseca 2007] Fonseca, F.; Sarmento, A.C.; Henriques, I.; Samyn, B.; van Beeumen, J.; Domingues,P.; Domingues, M.R.; Saavedra, M.J.; and Correia, A. Biochemical characterization of SFC-1, a class A carbapenem-hydrolyzing beta-lactamase (2007), Antimicrob. Agents Chemother., 51, 4512-4514.
[Meziane-Cherif 2008] Meziane-Cherif, D.; Lambert, T.; Dupechez, M.; Courvalin, P.; Galimand, M. Genetic and biochemical characterization of OXA-63, a new class D beta lactamase from Brachyspira pilosicoli BM4442 (2008), Antimicrob. Agents Chemother., 52, 1264-1268.
[Doi 2008] Doi, Y.; Poirel, L.; Paterson, D.L.; Nordmann, P. Characterization of a naturally occurring class D beta-lactamase from Achromobacter xylosoxidans (2008), Antimicrob. Agents Chemother., 52, 1952-1956.
[Michaux 2008] Michaux, C.; Massant, J.; Kerff, F.; Frere, J.M.; Docquier, J.D.; Vandenberghe, I.; Samyn, B.; Pierrard, A.; Feller, G.; Charlier, P.; Van Beeumen, J.; Wouters, J. Crystal structure of a cold-adapted class C beta-lactamase (2008), FEBS J., 275, 1687-1697.
[Ishii 2007] Ishii, Y.; Galleni, M.; Ma, L.; Frere, J.-M.; Yamaguchi, K. Biochemical characterisation of the CTX-M-14 beta-lactamase (2007), Int. J. Antimicrob. Agents, 29, 159-164.
[Rodriguez 2007] Rodriguez, M.M.; Power, P.; Bauvois, C.; Di Conza, J.; Ayala, J.A.; Galleni, M.; Gutkind, G. Characterisation of KLUA-9, a beta-lactamase from extended-spectrum cephalosporin-susceptible Kluyvera ascorbata, and genetic organisation of blaKLUA-9 (2007), Int. J. Antimicrob. Agents, 29, 332-337.
[Samuelsen 2008b] Samuelsen, O.; Castanheira, M.; Walsh, T.R.; Spencer, J. Kinetic characterization of VIM-7, a divergent member of the VIM metallo-beta -lactamase family (2008), Antimicrob. Agents Chemother., 52, 2905-2908.
[Perilli 2008] Perilli, M.; Celenza, G.; De Santis, F.; Pellegrini, C.; Forcella, C.; Rossolini, G.M.; Stefani, S.; Amicosante, G. E240V substitution increases catalytic efficiency toward ceftazidime in a new natural TEM-type extended-spectrum beta -lactamase, TEM-149, from Enterobacter aerogenes and Serratia marcescens clinical isolates (2008), Antimicrob. Agents Chemother., 52, 915-919.
[Nagano 2009] Nagano, Y.; Nagano, N.; Wachino, J.; Ishikawa, K.; Arakawa, Y. Novel chimeric beta -lactamase CTX-M-64, a hybrid of CTX-M-15-like and CTX-M-14 beta -lactamases, found in a Shigella sonnei strain resistant to various oxyimino-cephalosporins, including ceftazidime (2009), Antimicrob. Agents Chemother., 53, 69-74.
[Leonard 2008] Leonard, D.A.; Hujer, A.M.; Smith, B.A.; Schneider, K.D.; Bethel, C.R.; Hujer, K.M.; Bonomo, R.A. The role of OXA-1 beta -lactamase Asp66 in the stabilization of the active-site carbamate group and in substrate turnover (2008), Biochem. J., 410, 455-462.
[Bebrone 2008] Bebrone, C.; Anne, C.; Kerff, F.; Garau, G.; De Vriendt, K.; Lantin, R.; Devreese, B.; Van Beeumen, J.; Dideberg, O.; Frere, J.; Galleni, M. Mutational analysis of the zinc- and substrate-binding sites in the CphA metallo-beta -lactamase from Aeromonas hydrophila (2008), Biochem. J., 414, 151-159.
[Hu 2009a] Hu, Z.; Spadafora, L.J.; Hajdin, C.E.; Bennett, B.; Crowder, M.W. Structure and mechanism of copper- and nickel-substituted analogues of metallo-beta -lactamase L1 (2009), Biochemistry, 48, 2981-2989.
[Wang 2008] Wang, Q.; Cheng, J.; Chen, Y.; Ye, Y.; Li, J.; Zhang, X. Characterization of a novel AmpC-type plasmid-mediated beta -lactamase from an Escherichia coli strain isolated in China (2008), Curr. Microbiol., 57, 558-563.
[Chen 2009] Chen, Y.; Cheng, J.; Wang, Q.; Ye, Y.; Li, J.; Zhang, X. ACT-3, a novel plasmid-encoded class C beta -lactamase in a Klebsiella pneumoniae isolate from China (2009), Int. J. Antimicrob. Agents, 33, 95-96.
[Drawz 2010] Drawz, S.M.; Bethel, C.R.; Doppalapudi, V.R.; Sheri, A.; Pagadala, S.R.; Hujer, A.M.; Skalweit, M.J.; Anderson, V.E.; Chen, S.G.; Buynak, J.D.; Bonomo, R.A. Penicillin sulfone inhibitors of class D beta-lactamases (2010), Antimicrob. Agents Chemother., 54, 1414-1424.
[De Luca 2010] De Luca, F.; Giraud-Morin, C.; Rossolini, G.M.; Docquier, J.D.; Fosse, T. Genetic and biochemical characterization of TRU-1, the endogenous class C beta-lactamase from Aeromonas enteropelogenes (2010), Antimicrob. Agents Chemother., 54, 1547-1554.
[Papp-Wallace 2010] Papp-Wallace, K.M.; Taracila, M.; Hornick, J.M.; Hujer, A.M.; Hujer, K.M.; Distler, A.M.; Endimiani, A.; Bonomo, R.A. Substrate selectivity and a novel role in inhibitor discrimination by residue 237 in the KPC-2 beta-lactamase (2010), Antimicrob. Agents Chemother., 54, 2867-2877.
[Doublet 2010] Doublet, B.; Robin, F.; Casin, I.; Fabre, L.; Le Fleche, A.; Bonnet, R.; Weill, F.X. Molecular and biochemical characterization of the natural chromosome-encoded class A beta-lactamase from Pseudomonas luteola (2010), Antimicrob. Agents Chemother., 54, 45-51.
[Baurin 2009] Baurin, S.; Vercheval, L.; Bouillenne, F.; Falzone, C.; Brans, A.; Jacquamet, L.; Ferrer, J.L.; Sauvage, E.; Dehareng, D.; Frere, J.M.; Charlier, P.; Galleni, M.; Kerff, F. Critical role of tryptophan 154 for the activity and stability of class D beta-lactamases (2009), Biochemistry, 48, 11252-11263.
[Drawz 2009] Drawz, S.M.; Bethel, C.R.; Hujer, K.M.; Hurless, K.N.; Distler, A.M.; Caselli, E.; Prati, F.; Bonomo, R.A. The role of a second-shell residue in modifying substrate and inhibitor interactions in the SHV beta-lactamase: a study of ambler position Asn276 (2009), Biochemistry, 48, 4557-4566.
[Docquier 2009] Docquier, J.D.; Calderone, V.; De Luca, F.; Benvenuti, M.; Giuliani, F.; Bellucci, L.; Tafi, A.; Nordmann, P.; Botta, M.; Rossolini, G.M.; Mangani, S. Crystal structure of the OXA-48 beta-lactamase reveals mechanistic diversity among class D carbapenemases (2009), Chem. Biol., 16, 540-547.
[Brown 2009] Brown, N.G.; Shanker, S.; Prasad, B.V.; Palzkill, T. Structural and biochemical evidence that a TEM-1 beta-lactamase N170G active site mutant acts via substrate-assisted catalysis (2009), J. Biol. Chem., 284, 33703-33712.
[Lassaux 2011] Lassaux, P.; Traore, D.A.; Loisel, E.; Favier, A.; Docquier, J.D.; Sohier, J.S.; Laurent, C.; Bebrone, C.; Frere, J.M.; Ferrer, J.L.; Galleni, M. Biochemical and structural characterization of the subclass B1 metallo-beta-lactamase VIM-4 (2011), Antimicrob. Agents Chemother., 55, 1248-1255.
[Santella 2011] Santella, G.; Docquier, J.D.; Gutkind, G.; Rossolini, G.M.; Radice, M. Purification and biochemical characterization of IMP-13 metallo-beta-lactamase (2011), Antimicrob. Agents Chemother., 55, 399-401.
[Lee 2011] Lee, K.; Yum, J.H.; Yong, D.; Jeong, S.H.; Rossolini, G.M.; Docquier, J.D.; Chong, Y. Biochemical characterization of the TEM-107 extended-spectrum beta-lactamase in a Klebsiella pneumoniae isolate from South Korea (2011), Antimicrob. Agents Chemother., 55, 5930-5932.
[El Salabi 2012] El Salabi, A.; Borra, P.S.; Toleman, M.A.; Samuelsen, O.; Walsh, T.R. Genetic and biochemical characterization of a novel metallo-beta-lactamase, TMB-1, from an Achromobacter xylosoxidans strain isolated in Tripoli, Libya (2012), Antimicrob. Agents Chemother., 56, 2241-2245.
[Bonnin 2012] Bonnin, R.A.; Ocampo-Sosa, A.A.; Poirel, L.; Guet-Revillet, H.; Nordmann, P. Biochemical and genetic characterization of carbapenem-hydrolyzing beta-lactamase OXA-229 from Acinetobacter bereziniae (2012), Antimicrob. Agents Chemother., 56, 3923-3927.
[Griffin 2011] Griffin, D.H.; Richmond, T.K.; Sanchez, C.; Moller, A.J.; Breece, R.M.; Tierney, D.L.; Bennett, B.; Crowder, M.W. Structural and kinetic studies on metallo-beta-lactamase IMP-1 (2011), Biochemistry, 50, 9125-9134.
[Adediran 2010] Adediran, S.; Cabaret, D.; Lohier, J.; Wakselman, M.; Pratt, R. Substituted aryl malonamates as new serine beta-lactamase substrates: structure-activity studies (2010), Bioorg. Med. Chem., 18, 282-291.
[Wong 2011] Wong, W.T.; Chan, K.C.; So, P.K.; Yap, H.K.; Chung, W.H.; Leung, Y.C.; Wong, K.Y.; Zhao, Y. Increased structural flexibility at the active site of a fluorophore-conjugated beta-lactamase distinctively impacts its binding toward diverse cephalosporin antibiotics (2011), J. Biol. Chem., 286, 31771-31780.
[Mathieu 2010] Mathieu, V.; Fastrez, J.; Soumillion, P. Engineering allosteric regulation into the hinge region of a circularly permuted TEM-1 beta-lactamase (2010), Protein Eng. Des. Sel., 23, 699-709.
[Makena 2015] Makena, A.; Brem, J.; Pfeffer, I.; Geffen, R.E.; Wilkins, S.E.; Tarhonskaya, H.; Flashman, E.; Phee, L.M.; Wareham, D.W.; Schofield, C.J. Biochemical characterization of New Delhi metallo-beta-lactamase variants reveals differences in protein stability (2015), J. Antimicrob. Chemother., 70, 463-469.
[Kristiansen 2015] Kristiansen, A.; Grgic, M.; Altermark, B.; Leiros, I. Properties and distribution of a metallo-beta-lactamase (ALI-1) from the fish pathogen Aliivibrio salmonicida LFI1238 (2015), J. Antimicrob. Chemother., 70, 766-772.
[Che 2014] Che, T.; Bethel, C.R.; Pusztai-Carey, M.; Bonomo, R.A.; Carey, P.R. The different inhibition mechanisms of OXA-1 and OXA-24 beta-lactamases are determined by the stability of active site carboxylated lysine (2014), J. Biol. Chem., 289, 6152-6164.
[Kumar 2018] Kumar, G.; Biswal, S.; Nathan, S.; Ghosh, A.S. Glutamate residues at positions 162 and 164 influence the beta-lactamase activity of SHV-14 obtained from Klebsiella pneumoniae (2018), FEMS Microbiol. Lett., 365, fnx259 .